SNORA60 (Homo sapiens): relations recorded in Comparative Toxicogenomics Database

SNORA60 is affected by (-)-epigallocatechin 3-gallate [PMID 22079256]; benzo[a]pyrene [PMID 27901495]; cisplatin [PMID 27392435]; methylisothiazolinone [PMID 31629900]; potassium chromate [PMID 22079256]; versicolorin A [PMID 32106047].